Cyp11a1, cytochrome P450, family 11, subfamily a, polypeptide 1 (Rattus norvegicus)
============================================================

Lipid-related gene in the LIPID MAPS Proteome Database (LMP012623). Gene ID 29680. UniProt P14137.

Synonyms: Cyp11a; Cypxia1; P450scc;
Alternate names: cholesterol side-chain cleavage enzyme, mitochondrial; P450(scc); cytochrome P450 11A1; cytochrome P450(scc); cholesterol desmolase; cytochrome P450 subfamily 11A; cytochrome P450 side-chain cleavage enzyme; cholesterol side-chain cleavage cytochrome P450; cytochrome P450 11a cholesterol side chain cleavage;
Map Location: 8q24
EC Number: 1.14.15.6
Summary: monooxygenase that catalyzes synthesis of cholesterol and steroids [RGD, Feb 2006]
Catalytic Activity: Cholesterol + 6 reduced adrenodoxin + 3 O(2) + 6 H(+) = pregnenolone + 4-methylpentanal + 6 oxidized adrenodoxin + 4 H(2)O
Cofactor: Name=heme; Xref=ChEBI:CHEBI:30413; Evidence= ;
Function: Catalyzes the side-chain cleavage reaction of cholesterol to pregnenolone
Induction: Induced by FSH or pregnant mare's serum gonadotropin in ovaries of estrogen-treated immature rats in vivo.
Pathway: Lipid metabolism; C21-steroid hormone metabolism.
Similarity: Belongs to the cytochrome P450 family
Subcellular Location: Mitochondrion membrane.
Subunit: Interacts with FDX1/adrenodoxin
Tissue Specificity: Expressed in ovary, adrenal and testis
KEGG pathways: Metabolic pathways; Ovarian steroidogenesis; Steroid hormone biosynthesis; Steroid hormone biosynthesis, cholesterol => prognenolone => progesterone
Reactome pathways: Biological oxidations; Cytochrome P450 - arranged by substrate type; Endogenous sterols; Metabolism; Metabolism of lipids and lipoproteins; Metabolism of steroid hormones and vitamin D; Phase 1 - Functionalization of compounds; Pregnenolone biosynthesis
GO function: cholesterol binding (IMP); cholesterol monooxygenase (side-chain-cleaving) activity (IMP); heme binding (ISS); iron ion binding (IEA)
GO process: biphenyl metabolic process (IEP); C21-steroid hormone biosynthetic process (IDA); cellular response to antibiotic (IEP); cellular response to cadmium ion (IEP); cellular response to cAMP (IEP); cellular response to fibroblast growth factor stimulus (IEP); cellular response to follicle-stimulating hormone stimulus (IEP); cellular response to gonadotropin stimulus (IEP); cellular response to interleukin-1 (IEP); cellular response to lipopolysaccharide (IEP); cellular response to peptide hormone stimulus (IEP); cellular response to transforming growth factor beta stimulus (IEP); cellular response to tumor necrosis factor (IEP); cerebellum development (IEP); cholesterol metabolic process (ISS); dibenzo-p-dioxin metabolic process (IEP); estrogen biosynthetic process (IEP); fractalkine metabolic process (IEP); granulosa cell differentiation (IEP); hippocampus development (IEP); Leydig cell differentiation (IEP); male gonad development (IEP); maternal process involved in female pregnancy (IEP); mating behavior (IMP); organic acid metabolic process (IEP); phenol-containing compound metabolic process (IEP); phthalate metabolic process (IEP); progesterone biosynthetic process (IEP); response to alkaloid (IEP); response to amino acid (IEP); response to antibiotic (IEP); response to cadmium ion (IEP); response to cAMP (IEP); response to corticosterone (IEP); response to drug (IEP); response to estrogen (IEP); response to fungicide (IEP); response to gamma radiation (IEP); response to genistein (IEP); response to gonadotropin (IEP); response to hydrogen peroxide (IMP); response to insecticide (IEP); response to ionizing radiation (IEP); response to L-ascorbic acid (IEP); response to nutrient (IEP); response to organic cyclic compound (IEP); response to organic substance (IEP); response to peptide hormone (IEP); response to salt stress (IEP); response to steroid hormone (IEP); response to vitamin E (IEP); Schwann cell differentiation (IEP); steroid biosynthetic process (IMP); testosterone biosynthetic process (IEP)
GO component: mitochondrial crista (IDA); mitochondrial inner membrane (IDA); mitochondrion (IDA); perikaryon (IDA)
Domains: Cytochrome P450; Cytochrome P450, E-class, group I; Cytochrome P450, conserved site